Ptpn12 (protein tyrosine phosphatase, non-receptor type 12)
Mus musculus, PhosphoSitePlus regulatory sites

Protein type: EC 3.1.3.48; Motility/polarity/chemotaxis; PHOSPHATASE; Protein phosphatase, tyrosine (non-receptor)
UniProt: P35831

Modified sites with a known effect (2):
- S39 phosphorylation: FMRLRRLsTKYRTEK | function: molecular association, regulation; intracellular localization; enzymatic activity, inhibited | process: cell motility, induced; cell adhesion, induced | protein binding: SKAP2 (disrupted) | PMID 19919952; 23897807; 36250939
- S434 phosphorylation: KKLERNLsFEIKKVP | function: molecular association, regulation | protein binding: SKAP2 (induced) | PMID 23897807
